OptFlux repository model AraGEM: Non enzymatic reaction
Organism: Arabidopsis thaliana
2 reactions and 1 gene.

1. non enzymatic reaction
   L-Glutamate 5-semialdehyde <-> (S)-1-Pyrroline-5-carboxylate  (cytosol)
   Genes: NF

2. non enzymatic reaction
   2 Monodehydroascorbate_c <-> Ascorbate_c + L-Dehydroascorbate_c  (cytosol)